Reaction: anthranilate,FAD:oxygen oxidoreductase (3-hydroxylating)
KEGG reaction R09517

## Equation
Anthranilate + FADH2 + Oxygen <=> 3-Hydroxyanthranilate + FAD + H2O

## Compounds
* H2O (C00001, H2O)
* Oxygen (C00007, O2)
* FAD (C00016, C27H33N9O15P2)
* Anthranilate (C00108, C7H7NO2)
* 3-Hydroxyanthranilate (C00632, C7H7NO3)
* FADH2 (C01352, C27H35N9O15P2)

## Substrate-product pairs
* Anthranilate / 3-Hydroxyanthranilate (RC00046)
* FAD / FADH2 (RC00126)

## Pathways
* Tryptophan metabolism (map00380)
* Metabolic pathways (map01100)

## Enzymes
* anthranilate 3-monooxygenase (FAD) (EC 1.14.14.8)

## Orthologs
* anthranilate 3-monooxygenase (FAD) / 4-hydroxyphenylacetate 3-monooxygenase (K16901)
* FAD reductase [NAD(P)H] (K16902)

## Cross-references
* RHEA: 27549
